Mephenytoin
organism not stated, Comparative Toxicogenomics Database, MeSH D008617

Mephenytoin results in decreased activity of protein:
- CYP2C19 (PMID 19697924)
